# TMEM218
Organism: Homo sapiens
Identifier: A2RU14
Protein name: Transmembrane protein 218

Regulation collected from pathway and interaction resources:
Binding partners, no direction known: CREB3L1 [HuRI, IntAct; PMID 25416956, 29892012, 32296183]; LDLRAD1 [HuRI, IntAct; PMID 25416956, 29892012, 31515488, 32296183]

Intercellular roles and location: intracellular, transmembrane